Organism: Aspergillus clavatus (strain ATCC 1007 / CBS 513.65 / DSM 816 / NCTC 3887 / NRRL 1 / QM 1276 / 107)

Member: Beta-mannosidase A, gene mndA, UniProt A1CTM5, EC 3.2.1.25
  Hydrolysis of terminal, non-reducing beta-D-mannose residues in beta-D-mannosides.
  Location: Secreted
Member: Beta-mannosidase B, gene mndB, UniProt A1CGA8, EC 3.2.1.25
  Hydrolysis of terminal, non-reducing beta-D-mannose residues in beta-D-mannosides.
  Function: Exoglycosidase that cleaves the single beta-linked mannose residue from the non-reducing end of beta-mannosidic oligosaccharides of various complexity and length. Prefers mannobiose over mannotriose and has no activity against polymeric mannan. Is also severely restricted by galactosyl substitutions at the +1 subsite (By similarity).

Pathway: N-glycan degradation (glycan metabolism) in Aspergillus clavatus (strain ATCC 1007 / CBS 513.65 / DSM 816 / NCTC 3887 / NRRL 1 / QM 1276 / 107).
